Curated chemical-gene interactions, Comparative Toxicogenomics Database
Organism: Mus musculus

The compound results in decreased expression of mRNA:
- Nos2, Ptgs2 (PMID 23597450)

Interactions in context:
- the compound inhibits the reaction [lipopolysaccharide, Escherichia coli O111 B4 results in increased expression of IL1B mRNA] (PMID 23597450)
- the compound inhibits the reaction [lipopolysaccharide, Escherichia coli O111 B4 results in increased expression of IL1B protein] (PMID 23597450)
- the compound inhibits the reaction [lipopolysaccharide, Escherichia coli O111 B4 results in increased expression of IL6 mRNA] (PMID 23597450)
- the compound inhibits the reaction [lipopolysaccharide, Escherichia coli O111 B4 results in increased expression of IL6 protein] (PMID 23597450)
- the compound inhibits the reaction [lipopolysaccharide, Escherichia coli O111 B4 results in increased phosphorylation of and results in increased degradation of NFKBIA protein] (PMID 23597450)
- the compound inhibits the reaction [lipopolysaccharide, Escherichia coli O111 B4 results in increased expression of NOS2 mRNA] (PMID 23597450)
- the compound inhibits the reaction [lipopolysaccharide, Escherichia coli O111 B4 results in increased expression of NOS2 protein] (PMID 23597450)
- [the compound results in decreased expression of NOS2 mRNA] inhibits the reaction [lipopolysaccharide, Escherichia coli O111 B4 results in increased chemical synthesis of Nitric Oxide] (PMID 23597450)
- the compound inhibits the reaction [lipopolysaccharide, Escherichia coli O111 B4 results in increased expression of PTGS2 mRNA] (PMID 23597450)
- the compound inhibits the reaction [lipopolysaccharide, Escherichia coli O111 B4 results in increased expression of PTGS2 protein] (PMID 23597450)
- [the compound results in decreased expression of PTGS2 mRNA] which results in decreased chemical synthesis of Dinoprostone (PMID 23597450)
- the compound inhibits the reaction [lipopolysaccharide, Escherichia coli O111 B4 results in increased expression of TNF mRNA] (PMID 23597450)
- the compound inhibits the reaction [lipopolysaccharide, Escherichia coli O111 B4 results in increased expression of TNF protein] (PMID 23597450)

Effects on cell and tissue processes:
- the compound inhibits the reaction [lipopolysaccharide, Escherichia coli O111 B4 results in increased cytokine production involved in inflammatory response], in Macrophages, Cell Line (PMID 23597450)
- the compound inhibits the reaction [lipopolysaccharide, Escherichia coli O111 B4 results in increased I-kappaB phosphorylation], in Macrophages, Cell Line (PMID 23597450)
- the compound inhibits the reaction [lipopolysaccharide, Escherichia coli O111 B4 affects positive regulation of I-kappaB kinase/NF-kappaB signaling], in Macrophages, Cell Line (PMID 23597450)
- the compound inhibits the reaction [lipopolysaccharide, Escherichia coli O111 B4 affects positive regulation of inflammatory response], in Macrophages, Cell Line (PMID 23597450)
- the compound inhibits the reaction [lipopolysaccharide, Escherichia coli O111 B4 affects positive regulation of interleukin-1 beta production], in Macrophages, Cell Line (PMID 23597450)
- the compound inhibits the reaction [lipopolysaccharide, Escherichia coli O111 B4 affects positive regulation of interleukin-1 beta production], in Serum (PMID 23597450)
- the compound inhibits the reaction [lipopolysaccharide, Escherichia coli O111 B4 affects positive regulation of interleukin-6 production], in Macrophages, Cell Line (PMID 23597450)
- the compound inhibits the reaction [lipopolysaccharide, Escherichia coli O111 B4 affects positive regulation of interleukin-6 production], in Serum (PMID 23597450)
- [the compound results in decreased expression of NOS2 mRNA] inhibits the reaction [lipopolysaccharide, Escherichia coli O111 B4 affects positive regulation of nitric oxide biosynthetic process], in Macrophages, Cell Line (PMID 23597450)
- [the compound results in decreased expression of PTGS2 mRNA] inhibits the reaction [lipopolysaccharide, Escherichia coli O111 B4 affects positive regulation of prostaglandin biosynthetic process], in Macrophages, Cell Line (PMID 23597450)
- the compound inhibits the reaction [lipopolysaccharide, Escherichia coli O111 B4 affects positive regulation of tumor necrosis factor production], in Macrophages, Cell Line (PMID 23597450)
- the compound inhibits the reaction [lipopolysaccharide, Escherichia coli O111 B4 affects positive regulation of tumor necrosis factor production], in Serum (PMID 23597450)

Compound: prunetin (MeSH C083295)
